Acitretin
Mus musculus, Comparative Toxicogenomics Database, MeSH D017255

Effects on cell and tissue processes:
- Acitretin results in decreased embryonic morphogenesis, in Embryoid Bodies, Cells, Cultured (PMID 26385866)
- Acitretin results in increased negative regulation of cell population proliferation, in Embryoid Bodies, Cells, Cultured (PMID 26385866)
